Organism: Synechococcus sp. (strain ATCC 27144 / PCC 6301 / SAUG 1402/1) (Anacystis nidulans)

Sub-pathway: L-histidine from 5-phospho-alpha-D-ribose 1-diphosphate
Step 1 of 9: ATP phosphoribosyltransferase, gene hisG (syc0754_d), UniProt Q5N426, EC 2.4.2.17
  1-(5-phospho-beta-D-ribosyl)-ATP + diphosphate = 5-phospho-alpha-D-ribose 1-diphosphate + ATP [RHEA:18473]
  Location: Cytoplasm
  Function: Catalyzes the condensation of ATP and 5-phosphoribose 1-diphosphate to form N'-(5'-phosphoribosyl)-ATP (PR-ATP). Has a crucial role in the pathway because the rate of histidine biosynthesis seems to be controlled primarily by regulation of HisG enzymatic activity.
  Evidence for the pathway: by sequence model
Step 1 of 9: ATP phosphoribosyltransferase regulatory subunit, gene hisZ (syc0726_c), UniProt Q5N453
  Location: Cytoplasm
  Function: Required for the first step of histidine biosynthesis. May allow the feedback regulation of ATP phosphoribosyltransferase activity by histidine.
  Evidence for the pathway: by sequence model
Step 4 of 9: 1-(5-phosphoribosyl)-5-[(5-phosphoribosylamino)methylideneamino] imidazole-4-carboxamide isomerase, gene hisA (syc2265_c), UniProt Q5MZR5, EC 5.3.1.16
  1-(5-phospho-beta-D-ribosyl)-5-[(5-phospho-beta-D-ribosylamino)methylideneamino]imidazole-4-carboxamide = 5-[(5-phospho-1-deoxy-D-ribulos-1-ylimino)methylamino]-1-(5-phospho-beta-D-ribosyl)imidazole-4-carboxamide [RHEA:15469]
  Location: Cytoplasm
  Evidence for the pathway: by sequence model
Step 5 of 9: Imidazole glycerol phosphate synthase subunit HisF, gene hisF (syc2006_c), UniProt Q5N0H4, EC 4.3.2.10
  5-[(5-phospho-1-deoxy-D-ribulos-1-ylimino)methylamino]-1-(5-phospho-beta-D-ribosyl)imidazole-4-carboxamide + L-glutamine = D-erythro-1-(imidazol-4-yl)glycerol 3-phosphate + 5-amino-1-(5-phospho-beta-D-ribosyl)imidazole-4-carboxamide + L-glutamate + H(+) [RHEA:24793]
  Location: Cytoplasm
  Function: IGPS catalyzes the conversion of PRFAR and glutamine to IGP, AICAR and glutamate. The HisF subunit catalyzes the cyclization activity that produces IGP and AICAR from PRFAR using the ammonia provided by the HisH subunit.
  Evidence for the pathway: by sequence model
Step 5 of 9: Imidazole glycerol phosphate synthase subunit HisH, gene hisH (syc2467_c), UniProt Q5MZ63, EC 4.3.2.10, 3.5.1.2
  5-[(5-phospho-1-deoxy-D-ribulos-1-ylimino)methylamino]-1-(5-phospho-beta-D-ribosyl)imidazole-4-carboxamide + L-glutamine = D-erythro-1-(imidazol-4-yl)glycerol 3-phosphate + 5-amino-1-(5-phospho-beta-D-ribosyl)imidazole-4-carboxamide + L-glutamate + H(+) [RHEA:24793]
  L-glutamine + H2O = L-glutamate + NH4(+) [RHEA:15889]
  Location: Cytoplasm
  Function: IGPS catalyzes the conversion of PRFAR and glutamine to IGP, AICAR and glutamate. The HisH subunit catalyzes the hydrolysis of glutamine to glutamate and ammonia as part of the synthesis of IGP and AICAR. The resulting ammonia molecule is channeled to the active site of HisF.
  Evidence for the pathway: by sequence model
Step 6 of 9: Imidazoleglycerol-phosphate dehydratase, gene hisB (syc1379_d), UniProt Q5N2A1, EC 4.2.1.19
  D-erythro-1-(imidazol-4-yl)glycerol 3-phosphate = 3-(imidazol-4-yl)-2-oxopropyl phosphate + H2O [RHEA:11040]
  Location: Cytoplasm
  Evidence for the pathway: by sequence model
Step 7 of 9: Histidinol-phosphate aminotransferase, gene hisC (syc0516_c), UniProt Q5N4R3, EC 2.6.1.9
  L-histidinol phosphate + 2-oxoglutarate = 3-(imidazol-4-yl)-2-oxopropyl phosphate + L-glutamate [RHEA:23744]
  Cofactors: pyridoxal 5'-phosphate
  Evidence for the pathway: by sequence model
Step 9 of 9: Histidinol dehydrogenase, gene hisD (syc2504_c), UniProt Q5MZ26, EC 1.1.1.23
  L-histidinol + 2 NAD(+) + H2O = L-histidine + 2 NADH + 3 H(+) [RHEA:20641]
  Cofactors: Zn(2+)
  Function: Catalyzes the sequential NAD-dependent oxidations of L-histidinol to L-histidinaldehyde and then to L-histidine.
  Evidence for the pathway: by sequence model

Pathway: L-histidine biosynthesis (amino-acid biosynthesis) in Synechococcus sp. (strain ATCC 27144 / PCC 6301 / SAUG 1402/1) (Anacystis nidulans).
